Kv4.3-Kchip1 channel complex
Rattus norvegicus, CORUM

Immunohistochemical and immunofluorescence data show that there is preferential codistribution of Kv4.2 with KChIPs 2, 3, and 4 and preferential codistribution of Kv4.3 with KChIP1.

Functions: cation transmembrane transporter activity; cation transport; ion channel activity; action potential; neuronal action potential propagation; neuronal action potential; plasma membrane
Cell line: brain, hippocampal membranes
Purification: coimmunoprecipitation
Reference: PMID 15356203

Subunits (2):
- Kcnd3 (potassium voltage-gated channel subfamily D member 3): Potassium voltage-gated channel subfamily D member 3
- Kcnip1 (potassium voltage-gated channel interacting protein 1): Kv channel-interacting protein 1
